SEC61A2: innate immunity interactions
Curated in InnateDB. Organism: Homo sapiens.

SEC61A2 interacts with CREB1 (physical association; SEC61A2 dna). chromatin immunoprecipitation array, lymphocyte, chronic myeloid leukemia cell line, PMID 18160048